PIK3IP1 (Homo sapiens): relations recorded in Comparative Toxicogenomics Database
Gene-to-gene relations here were derived automatically, often by joining two papers through a shared chemical. They need not mean that one gene acts on the other.

PIK3IP1 has its expression controlled by PPARA [PMID 19710929]; TGFB1 [PMID 30165855].
PIK3IP1 is affected by 17beta-estradiol [PMID 25575267, 30165855, 31614463]; Aflatoxin B2 alpha [PMID 30157460]; Arsenic [PMID 24525453]; BKM120 [PMID 36139627]; Copper [PMID 24690739]; Delta(9)-tetrahydrocannabinol [PMID 30283037, 32103029]; N(alpha)-methyl-L-tryptophan [PMID 31054353]; all-trans-retinoic acid [PMID 16249480, 33167477]; aristolochic acid A [PMID 33212167]; avobenzone [PMID 31016361]; benzo[a]pyrene [PMID 22316170, 27901495]; bisphenol A [PMID 25181051, 29275510, 30816183, 32528016, 34947998]; calcitriol [PMID 21592394]; cyclosporin A [PMID 20106945, 27989131]; diethylstilbestrol [PMID 19371625, 25575267]; disulfiram [PMID 24690739]; hydroquinone [PMID 31256213]; idelalisib [PMID 23676220]; motexafin gadolinium [PMID 16357179]; nickel dichloride [PMID 21455298]; niclosamide [PMID 36318118]; paracetamol [PMID 26690555, 29067470, 33387578]; perfluorononanoic acid [PMID 32588087]; pirinixic acid [PMID 19710929]; potassium chromate [PMID 22714537].
PIK3IP1 is affected by silicon dioxide [PMID 25895662]; sotorasib [PMID 36139627]; sunitinib [PMID 31533062]; testosterone [PMID 21592394]; trametinib [PMID 36139627]; triclosan [PMID 30510588]; urethane [PMID 28818685]; valproic acid [PMID 25979313, 29154799]; zinc acetate [PMID 16357179].